Organism: Pseudomonas aeruginosa PAO1
Location: Cell inner membrane; Multi-pass membrane protein
General function: Involved in transporter activity
Specific function: Part of a binding-protein-dependent transport system for taurine. Probably responsible for the translocation of the substrate across the membrane

Reactions:
taurine[periplasm] + H+[periplasm] => taurine[cytosol] + H+[cytosol]

Metabolites:
Adenosine triphosphate; ADP; Butanesulfonate; Hydrogen ion; Isethionic acid; Phosphate; Taurine; Water

Gene Ontology:
Component: cell part; membrane
Function: transporter activity
Process: establishment of localization; transport

Protein: Taurine transport system permease protein tauC (tauC, PA3936)